Fig4 (MGI:MGI:2143585)
GO-CAM causal activity model. Organism: Mus musculus.

Annotated activities:
- Fig4 acts causally upstream of or within vacuole organization (occurs in neuron) [mutant phenotype: PMID 17572665]
- Fig4 acts causally upstream of or within neuron development (occurs in dorsal root ganglion; results in development of neuron) [mutant phenotype: PMID 17572665, PMID 22028665]
- Fig4 acts causally upstream of or within myelin assembly (occurs in sciatic nerve) [genetic interaction: PMID 22028665]
- Fig4 acts causally upstream of or within locomotory behavior [mutant phenotype: PMID 17572665]
- Fig4 acts causally upstream of or within negative regulation of myelination [genetic interaction: PMID 22028665]
- Fig4 acts causally upstream of or within neuron development (occurs in cerebral cortex) [genetic interaction: PMID 22028665]
- Fig4 acts causally upstream of or within neuron development (occurs in sciatic nerve; results in development of neuron) [mutant phenotype: PMID 17572665]
- Fig4 acts causally upstream of or within myelin assembly (occurs in common peroneal nerve) [genetic interaction: PMID 22028665]
- Fig4 acts causally upstream of or within neuron development (occurs in brainstem) [genetic interaction: PMID 22028665]
- Fig4 acts causally upstream of or within pigmentation [mutant phenotype: PMID 22028665]
- Fig4 acts causally upstream of or within phosphatidylinositol metabolic process (occurs in fibroblast) [mutant phenotype: PMID 22028665]
- Fig4 acts causally upstream of or within vacuole organization (occurs in fibroblast) [mutant phenotype: PMID 17572665]
- Fig4 acts causally upstream of or within neuron development (occurs in trigeminal ganglion; results in development of neuron) [mutant phenotype: PMID 17572665]